gamma-terpinene
Rattus norvegicus, Comparative Toxicogenomics Database, MeSH C018669

Gamma-terpinene results in decreased activity of protein:
- Cyp2b1 (PMID 9242356)
